Caption: Principle of a two-stage bacterial process. The estimated pathway of the production of various organic acids could occur in methanotrophs (A). Organic acid-rich spent medium was fed to the engineered Acinetobacter baylyi ADP1 for alkene production (B). Aerobic CH4 oxidation pathway in Type I (RuMP cycle) and Type II (Serine cycle) methanotrophs (black arrows) and the possible pathway of CH4 oxidation under O2-limiting conditions via glycolysis-based CH4 fermentation mode (brown line). RuMP, ribulose monophosphate; EMP, Embden–Meyerhof–Parnas; TCA, tricarboxylic acid; MMO, methane monooxygenase; MDH, methanol dehydrogenase; FaDH, formaldehyde dehydrogenase; H4F, tetrahydrofolate pathway; H4MPT, tetrahydromethanopterin pathway; FDH, formate dehydrogenase; PTa, phosphate acetyltransferase; AcK, acetate kinase; XFP, phosphoketolase xylulose 5-phosphate/fructose 6-phosphate phosphoketolase; ‘tesA, thioesterase; undA, decarboxylase. Modified from and .
Paper: Batch Experiments Demonstrating a Two-Stage Bacterial Process Coupling Methanotrophic and Heterotrophic Bacteria for 1-Alkene Production From Methane. Ramita Khanongnuch, et al. Front Microbiol. 2022;13:874627. PMC9162803, F1
Pathway figure: Batch Experiments Demonstrating a Two-Stage Bacterial Process Coupling Methanotrophic and Heterotrophic Bacteria for 1-Alkene Production From Methane
